Category: Sideroblastic anemia
Organism: Homo sapiens
Source: DisGeNet, disease

Members (7):
1. ABCB7, ALAS2, GDF15, GLRX5, HSPA9, SLC25A38, SOD2